# PAK6
Type: protein
Organism: Homo sapiens
Identifier: Q9NQU5
Protein name: Serine/threonine-protein kinase PAK 6

Curated causal relations that act on it:
MAP2K6 (Dual specificity mitogen-activated protein kinase kinase 6) up-regulates PAK6 by phosphorylation at Tyr566 (KSLVGTPyWMAPEVI).
  Evidence (PMID 15550393; Homo sapiens): Moreover, pak6 was directly activated by mkk6, and mutation of tyrosine 566 in a consensus mkk6 site (threonine-proline-tyrosine, tpy) in the activation loop of the pak6 kinase domain prevented activation by mkk6.

MAPK14 (Mitogen-activated protein kinase 14) up-regulates PAK6 by phosphorylation at Ser165 (MPWPEPQsPRVLPNG).
  Evidence (PMID 15550393; Homo sapiens): The activation of pak6 by both p38 map kinase and mkk6 suggests that pak6 plays a role in the cellular response to stress-related signals.

miR-3191 (microRNA) destabilizes PAK6 by post transcriptional regulation.
  Evidence (PMID 39696440; Homo sapiens, HuH-7 cell): MiR-3191 promotes the proliferation and metastasis of hepatocellular carcinoma via regulating PAK6